# Tinctorine
KEGG compound C10790

[Properties]
  Formula: C15H20N2O
  Exact mass: 244.1576
  Mol weight: 244.33

[Classification]
  Phytochemical compounds > Alkaloids > Alkaloids derived from lysine > Quinolizidine alkaloids

[Cross-references]
  CAS: 33023-11-9
  PubChem: 12973
  ChEBI: 9601
  KNApSAcK: C00002239
  J-GLOBAL: J797.650J
